MNXR167841: reaction in the MetaNetX namespace

Reaction: H(+) + tetradecanoate + glycerol = 1-tetradecanoyl-sn-glycerol + H2O
Mass and charge balanced.
Compounds:
- H(+) (MNXM1; mnx:PROTON), H, charge 1, SMILES [H+]
- tetradecanoate (MNXM314; chebi:30807), C14H27O2, charge -1, SMILES CCCCCCCCCCCCCC(=O)[O-]
- glycerol (MNXM89612; chebi:17754), C3H8O3, charge 0, SMILES OCC(O)CO
- 1-tetradecanoyl-sn-glycerol (MNXM62035; chebi:75536), C17H34O4, charge 0, SMILES CCCCCCCCCCCCCC(=O)OC[C@@H](O)CO
- H2O (WATER; mnx:WATER), H2O, charge 0, SMILES [H]O[H]

The same reaction in each source database:
- Rhea 40607: 1-tetradecanoyl-sn-glycerol + H2O = tetradecanoate + glycerol + H(+)
- Rhea 44312: 1-tetradecanoylglycerol + H2O = tetradecanoate + glycerol + H(+)
